Drug: Remifentanil (INN)
KEGG drug D08473
Also called: Ultiva (TN)

Properties
- Formula: C20H28N2O5
- Exact mass: 376.1998
- Mol weight: 376.45

Efficacy
- Analgesic (narcotic), Opioid receptor agonist

Targets
- OPRM1

Pathways of the targets
- Neuroactive ligand-receptor interaction (hsa04080)

Class
- Neuropsychiatric agent
- DG02030  Anesthetics
- DG02027  General anesthetics
- DG02026  Opioid anesthetics
- DG01564  Opioid receptor agonist
- DG01563  mu-Opioid receptor agonist
- Analgesic
- DG01984  Opioid analgesics

Classification
- Anatomical Therapeutic Chemical (ATC) classification > N NERVOUS SYSTEM > N01 ANESTHETICS > N01A ANESTHETICS, GENERAL > N01AH Opioid anesthetics > N01AH06 Remifentanil
- Drug groups > Neuropsychiatric agent > DG02030  Anesthetics > DG02027  General anesthetics > DG02026  Opioid anesthetics > DG00795  Remifentanil
- Drug groups > Neuropsychiatric agent > DG01564  Opioid receptor agonist > DG01563  mu-Opioid receptor agonist > DG00795  Remifentanil
- Drug groups > Analgesic > DG01984  Opioid analgesics > DG00795  Remifentanil
- Target-based classification of drugs > G Protein-coupled receptors > Rhodopsin family > Opioid > OPRM1
- Narcotics and psychotropics in Japan [br08308.html] > Narcotics by Cabinet Order Article 1 (163 substances)

Comment
- Phenylpiperidine derivative
- Same as: C08021
- ATC code: N01AH06
- Chemical structure group: DG00795
- Product (DG00795): D01177<JP/US>

Cross-references
- CAS: 132875-61-7
- PubChem: 96025159
- ChEBI: 8802
- LigandBox: D08473
- J-GLOBAL: J423.836B
